DNA repair map: BER
Atlas of Cancer Signalling Network. Organism: Homo sapiens.

BER repairs single base damage by oxidation, alkylation, hydrolysis, deamination, single base adducts formation. The damaged base is removed by a DNA glycosylases (unique for BER). BER is important for removing mispairing that may lead to breaks in DNA during replication. BER is initiated by DNA glycosylases, which recognize and remove specific damaged or inappropriate bases, forming AP sites. These are then cleaved by an AP endonuclease. The resulting single-strand break can then be processed by either short-patch (where a single nucleotide is replaced) or long-patch BER (where 2-10 new nucleotides are synthesized). Steps: Base exision, AP site preparation, End processing, Gap filling, Nick sealing PMID:22258607 PMID:22918414 PMID:23545420 ======== References ========

Interactions:
1. ATM => ATM {phosphorylated at S1981, phosphorylated at S367, phosphorylated at S1893, active} (stimulated by MLH1:PMS2, MSH2 {phosphorylated}:MSH6 {phosphorylated}; catalysed by ATM, CDK5; Auto-phosphorylation of ATM in response to DNA DSB: Amplification of ATM auto-phosphorylation by the complex ATM:MRNcomplex:H2AX:MDC1CDK5 phosphorylates and activates ATM; PMID 16332722, 17303408, 12556884, 16858402, 19151707)
2. ATR => ATR {phosphorylated, active} (stimulated by MLH1:PMS2, MSH2 {phosphorylated}:MSH6 {phosphorylated}; requires Oxidized_ring-saturated_hydrolysed_base gene, Deaminated_alkylated_mismatched_base gene; ATR binds stalled fork and phosphorylates CHK1 that activates checkpoint, stops cell cycle; PMID 16332722, 15136767)
3. ATR {phosphorylated, active} + ATRIP => ATR {phosphorylated, active}:ATRIP (association; catalysed by MLH1:PMS2, MSH2 {phosphorylated}:MSH6 {phosphorylated}; requires Deaminated_alkylated_mismatched_base gene; DNA with O6-methylguanine adducts, MutSalpha and MutLalpha activate ATR/ATRIP and BER pathways performs the repair: Damaged DNA triggers ATR/ATRIP complex activation; PMID 16713580, 18543256)
4. PARP1 => PARP1 {phosphorylated} (requires Deaminated_alkylated_mismatched_base gene, Oxidized_ring-saturated_hydrolysed_base gene; catalysed by ATR {phosphorylated, active}, ATM {phosphorylated at S1981, phosphorylated at S367, phosphorylated at S1893, active})
5. PARP2 => PARP2 {phosphorylated} (requires Oxidized_ring-saturated_hydrolysed_base gene, Deaminated_alkylated_mismatched_base gene; catalysed by ATR {phosphorylated, active}, ATM {phosphorylated at S1981, phosphorylated at S367, phosphorylated at S1893, active})
6. POLB + PCNA + POLE + PARP1 {phosphorylated} + RFC + POLD => PARP*/PCNA/POLB/POLD*/POLE*/RFC (RFC:POLB {active}:POLD {active}:POLE {active}:PCNA:PARP1) (association)
7. XRCC1 {phosphorylated} + LIG3 + PARP1 {phosphorylated} => LIG3/PARP*/XRCC1 (LIG3 {active}:XRCC1 {phosphorylated}:PARP1 {phosphorylated}) (association)
8. POLB + XRCC1 {phosphorylated} + PARP1 {phosphorylated} + WRN {acetylated} + PNK => RECQL5:POLB {active}:XRCC1 {phosphorylated}:WRN {acetylated}:PNK:PARP1 {phosphorylated} (association; catalysed by RECQL5:POLB {active}:XRCC1 {phosphorylated}:WRN {acetylated}:PNK:PARP1 {phosphorylated}; RECQL5 activates BER via XRCC1 and PARP1; PMID 18398454, 16449207, 22973052)
9. PCNA + LIG1 + PARP1 {phosphorylated} => PARP*/LIG3/PCNA (LIG1 {active}:PCNA:PARP1 {phosphorylated}) (association)
10. PARP1 {phosphorylated} => PARP1 (catalysed by PARG)
11. Single_strand_breaks_SSB gene => BER_B-glyc_DNA_st3 gene (catalysed by PARP1 {phosphorylated})
12. Single_strand_breaks_SSB gene => BER_M-glyc_DNA_st3 gene (catalysed by PARP1 {phosphorylated})
13. BER_M-glyc_DNA_st3 gene + dNTPs => LnP_BER_M-glyc_st4 gene (catalysed by PARP*/PCNA/POLB/POLD*/POLE*/RFC (RFC:POLB {active}:POLD {active}:POLE {active}:PCNA:PARP1); modulated by HUS1/RAD1/RAD9 (RAD1:HUS1:RAD9 {phosphorylated}))
14. LnP_BER_M-glyc_st4 gene => LnP_BER_M-glyc_st5 gene + Modified 2-12 nucl fragment (catalysed by PCNA:WRN:FEN1 {active}; modulated by HUS1/RAD1/RAD9 (RAD1:HUS1:RAD9 {phosphorylated}); 9-1-1 complex activates FEN and BER; PMID 15871698, 16216273)
15. LnP_BER_M-glyc_st5 gene => LnP_BER_M-glyc_st6 gene (catalysed by PARP*/LIG3/PCNA (LIG1 {active}:PCNA:PARP1 {phosphorylated}); modulated by HUS1/RAD1/RAD9 (RAD1:HUS1:RAD9 {phosphorylated}); 9-1-1 complex activates Lig1 and BER; PMID 15871698, 16731526)
16. LnP_BER_M-glyc_st6 gene => Repaired_DNA gene (several steps; reactionType:is.a)
17. ShP_BER_M-glyc_st5_B-glyc_DNA_st5 gene => ShP_BER_M-glyc_st5_B-glyc_DNA_st6 gene (catalysed by LIG3/PARP*/XRCC1 (LIG3 {active}:XRCC1 {phosphorylated}:PARP1 {phosphorylated}))
18. ShP_BER_M-glyc_st5_B-glyc_DNA_st6 gene => Repaired_DNA gene (several steps; reactionType:is.a)
19. ShP_BER_M-glyc_st4_B-glyc_DNA_st4 gene + dNTPs => ShP_BER_M-glyc_st5_B-glyc_DNA_st5 gene (catalysed by RECQL5:POLB {active}:XRCC1 {phosphorylated}:WRN {acetylated}:PNK:PARP1 {phosphorylated}, POLQ, POLB {active}:XRCC1 {phosphorylated}:WRN {acetylated}:PNK:PARP2 {phosphorylated}; modulated by APE {phosphorylated at Thr233, ubiquitinated})
20. PARP1 => PARP1 {phosphorylated at Ser782, phosphorylated at Ser786, phosphorylated at Ser785} (catalysed by CDK5; Triple phosphorylation by CDK5 inhibits PARP1; PMID 21922195)
21. BER_B-glyc_DNA_st3 gene => ShP_BER_M-glyc_st4_B-glyc_DNA_st4 gene + 3'ddR5P (catalysed by TDP1 {active}, Mg2+:PCNA:WRN:APE {phosphorylated at Thr233, ubiquitinated, active})
22. BER_M-glyc_DNA_st3 gene => ShP_BER_M-glyc_st4_B-glyc_DNA_st4 gene + 5'dRP (catalysed by POLB; modulated by APE {phosphorylated at Thr233, ubiquitinated}; deoxyribose-phosphatase activity of PolB)
23. PARP2 {phosphorylated} => PARP2 (catalysed by PARG)
24. PARP2 {phosphorylated} + WRN {acetylated} + PNK + XRCC1 {phosphorylated} + POLB => POLB {active}:XRCC1 {phosphorylated}:WRN {acetylated}:PNK:PARP2 {phosphorylated} (association; PMID 18398454, 16449207)
25. Deaminated_alkylated_mismatched_base gene => BER_M-glyc_DNA_st2 gene + Base (catalysed by XPC:RAD23:TDG {active}, MLH1:MBD4, UNG, MPG, SMUG, HUS1:TDG:RAD9 {phosphorylated}:RAD1; requires ATR {phosphorylated, active}:ATRIP; 9-1-1 complex activates TDG glycosylase and activates BER: DNA with O6-methylguanine adducts, MutSalpha and MutLalpha activate ATR/ATRIP and BER pathways performs the repair:; PMID 17855402, 16713580, 18543256)
26. BER_M-glyc_DNA_st2 gene => BER_M-glyc_DNA_st3 gene (catalysed by Mg2+:PCNA:WRN:APE {phosphorylated at Thr233, ubiquitinated, active}; modulated by HUS1/RAD1/RAD9 (RAD1:HUS1:RAD9 {phosphorylated}); 9-1-1 complex activates APE and BER; PMID 17426133)
27. Toxic compounds => ROS (several steps)
28. Toxic compounds => Lipid peroxides (several steps)
29. Intact_DNA gene => Deaminated_alkylated_mismatched_base gene (catalysed by IR, Alkylating agents, ROS, Lipid peroxides; http://dnatraffic.ibb.waw.pl/classification/dna_damages For BER activation by IR For BER activation by ROS; PMID 22258607, 19267553, 18256616, 19414382, 21204762, 20832016, 17892593, 23249296, 22122466, 20510258, 21251944, 23311711)
30. Intact_DNA gene => Oxidized_ring-saturated_hydrolysed_base gene (catalysed by ROS, IR, Lipid peroxides, Alkylating agents; For BER activation by ROS; PMID 23249296, 22122466, 20510258, 21251944, 23311711)
31. ROS => Lipid peroxides (several steps)
32. MLH1 + MBD4 => MLH1:MBD4 (association; requires Deaminated_alkylated_mismatched_base gene)
33. Deaminated_alkylated_mismatched_base gene => Single_strand_breaks_SSB gene
34. Oxidized_ring-saturated_hydrolysed_base gene => BER_B-glyc_DNA_st2 gene + Base (catalysed by OGG1 {active}:MSH2:MSH6, MSH2/MSH6/MUTH (MSH2:MSH6:MUTH {active}), NTH1*/XPG (NTH1 {active}:XPG), NEIL2, NEIL3, HUS1/NEIL1/RAD1/RAD9 (RAD9 {phosphorylated}:NEIL1 {active}:HUS1:RAD1), HUS1/MUTH*/RAD1/RAD9 (RAD9 {phosphorylated}:RAD1:HUS1:MUTH {active}); For BER: 9-1-1 complex stimulates MUTH and BER 9-1-1 complex stimulates NEIL1 glycosylase and BER; PMID 15703371, 19847258, 16697054, 16879101, 17395641)
35. Oxidized_ring-saturated_hydrolysed_base gene => Single_strand_breaks_SSB gene
36. BER_B-glyc_DNA_st2 gene => BER_B-glyc_DNA_st3 gene (catalysed by POLB; deoxyribose 5'-phosphatase activity of PolB)
37. Phagocytes => ROS (several steps)
38. Mitochondria dysfunction => ROS (several steps)
39. Mitochondria dysfunction => Lipid peroxides (several steps)
40. Intact_DNA gene => Single_strand_breaks_SSB gene
41. MLH1 + PMS2 => MLH1:PMS2 (association)
42. NTH1 + XPG => NTH1*/XPG (NTH1 {active}:XPG) (association; PMID 17129768)
43. NEIL1 + HUS1/RAD1/RAD9 (RAD1:HUS1:RAD9 {phosphorylated}) => HUS1/NEIL1/RAD1/RAD9 (RAD9 {phosphorylated}:NEIL1 {active}:HUS1:RAD1) (association; 9-1-1 complex stimulates NEIL1 glycosylase and BER BER; PMID 17395641)
44. MSH2 => MSH2 {phosphorylated} (catalysed by CK2 {phosphorylated}, PKC {phosphorylated}; PMID 11972333)
45. MSH6 => MSH6 {phosphorylated} (catalysed by PKC {phosphorylated}, CK2 {phosphorylated}; PMID 11972333)
46. MSH2 {phosphorylated} + MSH6 {phosphorylated} => MSH2 {phosphorylated}:MSH6 {phosphorylated} (association)
47. MSH2 + OGG1 + MSH6 => OGG1 {active}:MSH2:MSH6 (association; PMID 17129768)
48. XPC gene => XPC mRNA (transcription; catalysed by p53 {phosphorylated, acetylated, active}; BRCA1 upregulates transcription of XPC in p53 independed manner: p53 enhances transcription of XPC: p53 regulated global genomic NER at the level of DNA damage recognition involving GADD45, XPC, DDB2:; PMID 10367887, 10962562, 19004803, 12496474, 9892649, 10779360, 12771027, 9346961)
49. XPC mRNA => XPC (translation)
50. TDG + XPC + RAD23 => XPC:RAD23:TDG {active} (association; PMID 17129768)
51. MUTH + MSH2/MSH6/MUTH (MSH2:MSH6:MUTH {active}) + MSH6 + MSH2 => MSH2/MSH6/MUTH (MSH2:MSH6:MUTH {active}) (association; PMID 17129768)
52. TDG => TDG (TDG SUMOlation causes dissociation of TDG from DNA to allow the next step of BER pathway by APE proteins.; PMID 16626738)
53. TDG + HUS1/RAD1/RAD9 (RAD1:HUS1:RAD9 {phosphorylated}) => HUS1:TDG:RAD9 {phosphorylated}:RAD1 (association; 9-1-1 complex activates TDG glycosylase and activates BER:; PMID 17855402)
54. TDG => (degraded)
55. XRCC1 => XRCC1 {phosphorylated} (catalysed by CHEK2 {phosphorylated, active}, CK2 {phosphorylated}; PMID 18971944)
56. APE {phosphorylated at Thr233, ubiquitinated} => APE {phosphorylated} (catalysed by CK2 {phosphorylated}; PMID 20955519, 9407949)
57. HUS1/MUTH*/RAD1/RAD9 (RAD9 {phosphorylated}:RAD1:HUS1:MUTH {active}) + HUS1/RAD1/RAD9 (RAD1:HUS1:RAD9 {phosphorylated}) + MUTH => HUS1/MUTH*/RAD1/RAD9 (RAD9 {phosphorylated}:RAD1:HUS1:MUTH {active}) (association; 9-1-1 complex stimulates MUTH and BER pathway:; PMID 16879101)
58. RAD1 + RAD9 {phosphorylated} + HUS1 => HUS1/RAD1/RAD9 (RAD1:HUS1:RAD9 {phosphorylated}) (association; catalysed by RPA3:ATRIP:ATR {phosphorylated, active}:RPA2:RPA1:CLSPN {phosphorylated})
59. APE => APE {phosphorylated at Thr233, ubiquitinated} (catalysed by CDK5, MDM2 {active}; PMID 21727086, 21922195, 20724832)
60. Mg2+ + APE {phosphorylated at Thr233, ubiquitinated} + PCNA + WRN => Mg2+:PCNA:WRN:APE {phosphorylated at Thr233, ubiquitinated, active} (association; modulated by GADD45A; GADD45 modulated and causes complex formation APE:PCNA. GADD is rgulated by p53:; PMID 17599061, 23485469)
61. PCNA + FEN1 + WRN => PCNA:WRN:FEN1 {active} (association; catalysed by BLM; PMID 22973052)
62. WRN => WRN {acetylated}

Genes: RECQL5, LIG3, XRCC1, RFC1, RFC2, RFC3, RFC4, RFC5, POLB, POLD1, POLD2, POLD3, POLD4, POLE, POLE2, POLE3, POLE4, PCNA, MSH2, MSH6, MLH1, PMS2, OGG1, XPC, RAD23A, RAD23B, TDG, MBD4, NTHL1, ERCC5, LIG1, ATR, ATRIP, RAD1, HUS1, RPA3, RPA2, RPA1, RAD9A, RAD9B, CLSPN, NEIL1, PARP1, WRN, PNKP, PARP2, APEX1, APEX2, MUTYH, FEN1, ATM, BLM, CDK5, CHEK2, CSNK2A1, CSNK2A2, CSNK2B, CSNK2A3, GADD45A, MDM2, MPG, NEIL2, NEIL3, PARG, PRKCA, PRKCB, PRKCE, PRKCG, PRKCZ, PRKCD, PRKCH, PRKCQ, PRKCI, POLQ, TDP1, UNG, TP53

Small molecules and drugs: Mg2+, 3'ddR5P, 5'dRP, Alkylating agents*, Base, Lipid peroxides*, Modified 2-12 nucl fragment, ROS, dNTPs

Outcomes and processes: Mitochondria dysfunction, Phagocytes, Toxic compounds